MNXR95002: Aldehyde dehydrogenase 4 hydroxy 3 nitrophenylacetaldehyde NAD

Reaction: NADH (MNXM10) + 2 H(+) (MNXM1) + (3-nitro-4-oxidophenyl)acetate (MNXM31169) = NAD(+) (MNXM8) + 4-hydroxy-3-nitrophenylacetaldehyde (MNXM97102) + H2O (WATER)
Mass and charge balanced.

The same reaction in each source database:
- BiGG 4H3NALDD (Aldehyde dehydrogenase 4 hydroxy 3 nitrophenylacetaldehyde NAD): 2 H+ + Nicotinamide adenine dinucleotide - reduced + 4 Hydroxy 3 Nitro Phenylacetic acid C8H10NO2 = H2O H2O + Nicotinamide adenine dinucleotide + 4 Hydroxy 3 Nitro Phenylacetaldehyde C8H11NO
- Rhea 35151: 4-hydroxy-3-nitrophenylacetaldehyde + NAD(+) + H2O = (3-nitro-4-oxidophenyl)acetate + NADH + 2 H(+)
